MNXR108989: R04593

Reaction: H(+) (MNXM1) + 5-pyridoxate (MNXM3190) = 5-pyridoxolactone (MNXM6939) + H2O (WATER)
Mass and charge balanced.
Compounds:
- H(+) (MNXM1; mnx:PROTON), H, charge 1, SMILES [H+]
- 5-pyridoxate (MNXM3190; chebi:30960), C8H8NO4, charge -1, SMILES CC1=NC=C(C(=O)[O-])C(CO)=C1O
- 5-pyridoxolactone (MNXM6939; chebi:2124), C8H7NO3, charge 0, SMILES CC1=C(O)C2=C(C=N1)C(=O)OC2
- H2O (WATER; mnx:WATER), H2O, charge 0, SMILES [H]O[H]
EC numbers: 3.1.1

The same reaction in each source database:
- KEGG R04593: 3-Hydroxy-4-hydroxymethyl-2-methylpyridine-5-carboxylate <=> 5-Pyridoxolactone + H2O
- MetaCyc RXN-23318: 5-pyridoxolactone + H2O => 5-pyridoxate + H+
- ModelSEED rxn03149 (R04593): H+ + 5-Pyridoxate = H2O + 5-Pyridoxolactone
